Pathway: CDP-diacylglycerol biosynthesis
Organism: Solanum tuberosum (Potato)

Class: Phospholipid metabolism

Sub-pathway: CDP-diacylglycerol from sn-glycerol 3-phosphate
Step 3 of 3: Phosphatidate cytidylyltransferase 1, gene CDS1, UniProt O04940, EC 2.7.7.41
  a 1,2-diacyl-sn-glycero-3-phosphate + CTP + H(+) = a CDP-1,2-diacyl-sn-glycerol + diphosphate [RHEA:16229] PMID:9085581
  Cofactors: Mg(2+)
  Location: Membrane; Multi-pass membrane protein
  Function: May be involved in the synthesis of minor phospholipids and in modulation of IP3-mediated signal transduction.
  Evidence for the pathway: experimental (PMID:9085581)
